 L-glutamine:2-deoxy-scyllo-inosose aminotransferase (L-glutamine:2-deoxy-scyllo-inosose aminotransferase, neoB, UniProt A0A1D8G9W1)

Organism: not recorded
EC: 2.6.1.100

Reactions catalysed:
2-Deoxy-scyllo-inosose + L-Glutamine <=> 2-Deoxy-scyllo-inosamine + 2-Keto-glutaramic acid